piclamilast
Cavia porcellus, Comparative Toxicogenomics Database, MeSH C087566

Piclamilast results in decreased expression of protein:
- EPX (PMID 8535097)
